# Slc24a2 (solute carrier family 24 member 2)

Organism: Rattus norvegicus
Source: PhosphoSitePlus regulatory sites

Modified sites with a known effect (4):
- T166 phosphorylation: VPSLTVItEKLGISD | domain Na_Ca_ex | function: activity, induced | note: Mutation to alanine of T476 and either T166 or S504 (or possibly both) eliminates PDBu-induced enhancement (PIE) on the Na(+)/Ca(2+)+K(+) exchanger. | PMID 17038313
- Y365 phosphorylation: LAEELGSyGKLKYYD | function: molecular association, regulation | process: endocytosis, inhibited | protein binding: AP2M1 (induced) | PMID 23431067
- T476 phosphorylation: SLSWPSNtRKQITFL | function: activity, induced | note: Mutation to alanine of T476 and either T166 or S504 (or possibly both) eliminates PDBu-induced enhancement (PIE) on the Na(+)/Ca(2+)+K(+) exchanger. | PMID 17038313
- S504 phosphorylation: PDVRKPAsKKFFPIT | function: activity, induced | note: Mutation to alanine of T476 and either T166 or S504 (or possibly both) eliminates PDBu-induced enhancement (PIE) on the Na(+)/Ca(2+)+K(+) exchanger. | PMID 17038313

Protein type: Membrane protein, integral; Membrane protein, multi-pass; Transporter; Transporter, SLC family
UniProt: O54701
